Reaction: L-asparagine (MNXM1107821) + ATP (MNXM3) + tRNAAsn (MNXM90665) = diphosphate (MNXM11) + an L-asparaginyl-[tRNAAsn] (MNXM163775) + AMP (MNXM728294)
Not balanced or not checked.
Compounds:
- L-asparagine (MNXM1107821; chebi:58048), C4H8N2O3, charge 0, SMILES NC(=O)C[C@H]([NH3+])C(=O)[O-]
- ATP (MNXM3; chebi:30616), C10H12N5O13P3, charge -4, SMILES NC1=NC=NC2=C1N=CN2[C@@H]1O[C@H](COP(=O)([O-])OP(=O)([O-])OP(=O)([O-])[O-])[C@@H](O)[C@H]1O
- tRNAAsn (MNXM90665; metacycM:ASN-tRNAs), C28H34N11O21P3*, charge -3, SMILES [*]OP(=O)([O-])OC[C@H]1O[C@@H](N2C=CC(N)=NC2=O)[C@H](O)[C@@H]1OP(=O)([O-])OC[C@H]1O[C@@H](N2C=CC(N)=NC2=O)[C@H](O)[C@@H]1OP(=O)([O-])OC[C@H]1O[C@@H](N2C=NC3=C(N)N=CN=C32)[C@H](O)[C@@H]1O
- diphosphate (MNXM11; chebi:33019), HO7P2, charge -3, SMILES [H]OP(=O)([O-])OP(=O)([O-])[O-]
- an L-asparaginyl-[tRNAAsn] (MNXM163775; metacycM:Charged-ASN-tRNAs), C32H41N13O23P3*, charge -2, SMILES [*]OP(=O)([O-])OC[C@H]1O[C@@H](N2C=CC(N)=NC2=O)[C@H](O)[C@@H]1OP(=O)([O-])OC[C@H]1O[C@@H](N2C=CC(N)=NC2=O)[C@H](O)[C@@H]1OP(=O)([O-])OC[C@H]1O[C@@H](N2C=NC3=C(N)N=CN=C32)[C@H](OC(=O)[C@@H]([NH3+])CC(N)=O)[C@@H]1O
- AMP (MNXM728294; chebi:456215), C10H12N5O7P, charge -2, SMILES NC1=NC=NC2=C1N=CN2[C@@H]1O[C@H](COP(=O)([O-])[O-])[C@@H](O)[C@H]1O

The same reaction in each source database:
- MetaCyc: tRNAAsn + L-asparagine + ATP => an L-asparaginyl-[tRNAAsn] + diphosphate + AMP
- ModelSEED: ATP + L-Asparagine + ASN-tRNAs = PPi + AMP + 2 H+ + Charged-ASN-tRNAs

Names: L-asparagine:tRNAAsn ligase (AMP-forming); ASPARAGINE--TRNA-LIGASE-RXN.c; Asparagine translase; Asparagine--tRNA ligase; Asparaginyl-tRNA synthetase; asparagine translase; asparagine-tRNA ligase; asparaginyl transfer RNA synthetase; asparaginyl transfer ribonucleic acid synthetase; asparaginyl-tRNA synthetase; asparaginyl-transfer ribonucleate synthetase; asparagyl-transfer RNA synthetase; ASPARAGINE--TRNA-LIGASE-RXN.m; ASPARAGINE--TRNA-LIGASE-RXN.d; asparagine--tRNA ligase
EC numbers: 6.1.1.22 (asparagine--tRNA ligase)
Source identifiers: MetaCyc ASPARAGINE--TRNA-LIGASE-RXN, ModelSEED rxn19209, ModelSEED rxn27721, ModelSEED rxn38047
MetaNetX MNXR115725
